2,4-Dichloro-cis,cis-muconate (cpd02436) in ModelSEED biochemistry

formula C6H2Cl2O4, charge -2, mass 208.0; SMILES O=C([O-])/C=C(Cl)\C=C(\Cl)C(=O)[O-]; InChIKey FHXOPKKNGKBBKG-DXLKSGPOSA-L

Synonyms: (2E,4E)-2,4-dichlorohexa-2,4-dienedioate; (2E,4E)-2,4-dichloromuconate

KEGG C03918; MetaCyc CPD-10632; ChEBI 11438

Formed in:
- Cl- + trans-2-Chlorodienelactone => 2,4-Dichloro-cis,cis-muconate (rxn03694, EC 5.5.1.11)
- O2 + 3,5-Dichlorocatechol => 2 H+ + 2,4-Dichloro-cis,cis-muconate (rxn03707, EC 1.13.11.-)
Consumed in:
- H+ + 2,4-Dichloro-cis,cis-muconate => 3,5-Dichloro-2,5-dihydro-2-oxofuran-5-acetate (rxn03018, EC 5.5.1.11)